Pathway: hydrogen sulfide biosynthesis
Organism: Salmonella paratyphi A (strain AKU_12601)

Class: Sulfur metabolism

Sub-pathway: sulfite from sulfate
Step 1 of 3: Sulfate adenylyltransferase subunit 2, gene cysD (SSPA2603), UniProt B5BEY9, EC 2.7.7.4
  sulfate + ATP + H(+) = adenosine 5'-phosphosulfate + diphosphate [RHEA:18133]
  Evidence for the pathway: by sequence model
Step 1 of 3: Sulfate adenylyltransferase subunit 1, gene cysN (SSPA2602), UniProt B5BEY8, EC 2.7.7.4
  sulfate + ATP + H(+) = adenosine 5'-phosphosulfate + diphosphate [RHEA:18133]
  Evidence for the pathway: by sequence model
Step 2 of 3: Adenylyl-sulfate kinase, gene cysC (SSPA2601), UniProt B5BEY7, EC 2.7.1.25
  adenosine 5'-phosphosulfate + ATP = 3'-phosphoadenylyl sulfate + ADP + H(+) [RHEA:24152]
  Function: Catalyzes the synthesis of activated sulfate.
  Evidence for the pathway: by sequence model
Step 3 of 3: Phosphoadenosine 5'-phosphosulfate reductase, gene cysH (SSPA2611), UniProt B5BEZ7, EC 1.8.4.8
  [thioredoxin]-disulfide + sulfite + adenosine 3',5'-bisphosphate + 2 H(+) = [thioredoxin]-dithiol + 3'-phosphoadenylyl sulfate [RHEA:11724]
  Location: Cytoplasm
  Evidence for the pathway: by sequence model

Sub-pathway: hydrogen sulfide from sulfite (NADPH route)
Step 1 of 1: Sulfite reductase [NADPH] hemoprotein beta-component, gene cysI (SSPA2612), UniProt B5BEZ8, EC 1.8.1.2
  hydrogen sulfide + 3 NADP(+) + 3 H2O = sulfite + 3 NADPH + 4 H(+) [RHEA:13801]
  Cofactors: siroheme, [4Fe-4S] cluster
  Function: Component of the sulfite reductase complex that catalyzes the 6-electron reduction of sulfite to sulfide. This is one of several activities required for the biosynthesis of L-cysteine from sulfate.
  Evidence for the pathway: by sequence model
